farnesyl pyrophosphate
Mus musculus, Comparative Toxicogenomics Database, MeSH C004808

Interactions in context:
- farnesyl pyrophosphate inhibits the reaction [Simvastatin results in decreased phosphorylation of AKT1 protein] (PMID 33034787)
- farnesyl pyrophosphate inhibits the reaction [Simvastatin inhibits the reaction [TNF protein inhibits the reaction [BMP2 results in increased expression of RUNX2 mRNA]]] (PMID 18310456)
- farnesyl pyrophosphate inhibits the reaction [Simvastatin results in decreased phosphorylation of FOXO1 protein] (PMID 33034787)
- farnesyl pyrophosphate inhibits the reaction [lipopolysaccharide, E coli O55-B5 results in increased expression of IL12B protein] (PMID 15187114)
- farnesyl pyrophosphate inhibits the reaction [Simvastatin inhibits the reaction [TNF results in increased phosphorylation of MAPK1 protein]] (PMID 18310456)
- farnesyl pyrophosphate inhibits the reaction [Simvastatin inhibits the reaction [TNF results in increased phosphorylation of MAPK3 protein]] (PMID 18310456)
- farnesyl pyrophosphate inhibits the reaction [Simvastatin inhibits the reaction [TNF results in increased phosphorylation of MAPK8 protein]] (PMID 18310456)
- farnesyl pyrophosphate inhibits the reaction [Simvastatin inhibits the reaction [TNF affects the localization of RHOA protein]] (PMID 18310456)

Effects on cell and tissue processes:
- farnesyl pyrophosphate inhibits the reaction [Alendronate results in increased apoptotic process], in Macrophages (PMID 9556058)
- farnesyl pyrophosphate inhibits the reaction [mevastatin results in increased apoptotic process], in Macrophages (PMID 9556058)
- farnesyl pyrophosphate inhibits the reaction [[Simvastatin co-treated with Lipopolysaccharides] results in increased apoptotic process], in Macrophages, Cell Line (PMID 16325779)
- farnesyl pyrophosphate inhibits the reaction [Simvastatin results in increased apoptotic process], in Colon, Cell Line, Tumor (PMID 20883752)
- farnesyl pyrophosphate inhibits the reaction [Simvastatin results in increased cell death], in Cerebellum (PMID 18929563)
- farnesyl pyrophosphate inhibits the reaction [Simvastatin results in increased response to oxidative stress], in Colon, Cell Line, Tumor (PMID 20883752)
